Reaction: H(+) + 7-(methylsulfanyl)heptyl-glucosinolate + O2 + NADPH = NADP(+) + 7-(methylsulfinyl)heptyl-glucosinolate + H2O
Mass and charge balanced.
Compounds:
- H(+) (MNXM1; mnx:PROTON), H, charge 1, SMILES [H+]
- 7-(methylsulfanyl)heptyl-glucosinolate (MNXM726208; metacycM:CPDQT-296), C15H28NO9S3, charge -1, SMILES CSCCCCCCC/C(=N/OS(=O)(=O)[O-])S[C@@H]1O[C@H](CO)[C@@H](O)[C@H](O)[C@H]1O
- O2 (MNXM735438; chebi:15379), O2, charge 0, SMILES O=O
- NADPH (MNXM738702; chebi:57783), C21H26N7O17P3, charge -4, SMILES NC(=O)C1=CN([C@@H]2O[C@H](COP(=O)([O-])OP(=O)([O-])OC[C@H]3O[C@@H](N4C=NC5=C4N=CN=C5N)[C@H](OP(=O)([O-])[O-])[C@@H]3O)[C@@H](O)[C@H]2O)C=CC1
- NADP(+) (MNXM5; chebi:58349), C21H25N7O17P3, charge -3, SMILES NC(=O)C1=CC=C[N+]([C@@H]2O[C@H](COP(=O)([O-])OP(=O)([O-])OC[C@H]3O[C@@H](N4C=NC5=C4N=CN=C5N)[C@H](OP(=O)([O-])[O-])[C@@H]3O)[C@@H](O)[C@H]2O)=C1
- 7-(methylsulfinyl)heptyl-glucosinolate (MNXM729352; metacycM:CPDQT-295), C15H28NO10S3, charge -1, SMILES CS(=O)CCCCCCC/C(=N/OS(=O)(=O)[O-])S[C@@H]1O[C@H](CO)[C@@H](O)[C@H](O)[C@H]1O
- H2O (WATER; mnx:WATER), H2O, charge 0, SMILES [H]O[H]

The same reaction in each source database:
- MetaCyc: 7-(methylsulfanyl)heptyl-glucosinolate + dioxygen + NADPH + H+ => 7-(methylsulfinyl)heptyl-glucosinolate + H2O + NADP+
- ModelSEED: NADPH + O2 + H+ + 7-Methylthioheptyl glucosinolate = H2O + NADP + 7-methylsulfinylheptyl glucosinolate

Names: aliphatic glucosinolate S-oxygenase
EC numbers: 1.14.13.237 (aliphatic glucosinolate S-oxygenase)
Source identifiers: MetaCyc RXNQT-4337, ModelSEED rxn42226
MetaNetX MNXR123848
